PRNP homo-oligomer complex (Major prion protein, PRNP, UniProt P04156)

Organism: Homo sapiens

Function:
The function of PrP is still under debate. May play a role in neuronal development and synaptic plasticity. May be required for neuronal myelin sheath maintenance. May play a role in iron uptake and iron homeostasis. Isoform 2 may act as a growth suppressor by arresting the cell cycle at the G0/G1 phase. Soluble oligomers are toxic to cultured neuroblastoma cells and induce apoptosis (in vitro)